RHEA:76955: 2-methylbutanamine + NAD(+) + H2O = 2-methylbutanal + NH4(+) + NADH + H(+)

Left side:
- 2-methylbutanamine [2-methylbutan-1-aminium]: CHEBI:195482; formula C5H14N, charge 1; SMILES CCC(C)C[NH3+]
- NAD(+) [NAD(1−)]: CHEBI:57540; formula C21H26N7O14P2, charge -1; SMILES NC(=O)c1ccc[n+]([C@@H]2O[C@H](COP(=O)([O-])OP(=O)([O-])OC[C@H]3O[C@@H](n4cnc5c(N)ncnc54)[C@H](O)[C@@H]3O)[C@@H](O)[C@H]2O)c1
- H2O [water]: CHEBI:15377; formula H2O, charge 0; SMILES O
Right side:
- 2-methylbutanal: CHEBI:16182; formula C5H10O, charge 0; SMILES CCC(C)C=O
- NH4(+) [ammonium]: CHEBI:28938; formula H4N, charge 1; SMILES [NH4+]
- NADH [NADH(2−)]: CHEBI:57945; formula C21H27N7O14P2, charge -2; SMILES NC(=O)C1=CN([C@@H]2O[C@H](COP(=O)([O-])OP(=O)([O-])OC[C@H]3O[C@@H](n4cnc5c(N)ncnc54)[C@H](O)[C@@H]3O)[C@@H](O)[C@H]2O)C=CC1
- H(+) [hydron]: CHEBI:15378; formula H, charge 1; SMILES [H+]
Reaction SMILES (left to right): [H]C([NH3+])C(C)CC.NC(=O)C1=CC=C[N+]([C@@H]2O[C@H](COP(=O)([O-])OP(=O)([O-])OC[C@H]3O[C@@H](N4C=NC5=C4N=CN=C5N)[C@H](O)[C@@H]3O)[C@@H](O)[C@H]2O)=C1.[H]O[H]>>[H]C(=O)C(C)CC.[H][N+]([H])([H])[H].NC(=O)C1=CN([C@@H]2O[C@H](COP(=O)([O-])OP(=O)([O-])OC[C@H]3O[C@@H](N4C=NC5=C4N=CN=C5N)[C@H](O)[C@@H]3O)[C@@H](O)[C@H]2O)C=CC1.[H+]
Status: approved, chemically balanced.
Comment: Published in: Mayol, O., Bastard, K., Beloti, L., Frese, A., Turkenburg, J.P., Petit, J.L., Mariage, A., Debard, A., Pellouin, V., Perret, A., de Berardinis, V., Zaparucha, A., Grogan, G. and Vergne-Vaxelaire, C. A family of native amine dehydrogenases for the asymmetric reductive amination of ketones. Nature Catalysis 2 (2019) 324–333. DOI:10.1038/s41929-019-0249-z
